EC 6.2.1.9: malate--CoA ligase

Reaction catalysed:
- (S)-malate + ATP + CoA = (S)-malyl-CoA + ADP + phosphate
Other names: malate thiokinase; malyl-CoA synthetase
Class: Ligases (EC 6.-.-.-) > Forming carbon-sulfur bonds (EC 6.2.-.-) > Acid--thiol ligases (EC 6.2.1.-)
Rhea reactions: (S)-malate + ATP + CoA = (S)-malyl-CoA + ADP + phosphate (RHEA:26193)
Cofactors recorded on its proteins: Mg(2+) (8)
Pathways recorded on its proteins:
- Carbohydrate metabolism; tricarboxylic acid cycle; succinate from succinyl-CoA (ligase route) (14)
- One-carbon metabolism; formaldehyde assimilation via serine pathway (3)

Swiss-Prot proteins (17 in 11 organisms):
- Bos taurus (Bovine): SUCLG1 (Q58DR8), SUCLA2 (Q148D5)
- Canis lupus familiaris (Dog) (Canis familiaris): SUCLA2 (P99507)
- Columba livia (Rock dove): SUCLG1 (Q9YGD2), SUCLA2 (Q9YI37)
- Homo sapiens (Human): SUCLG1 (P53597), SUCLA2 (Q9P2R7)
- Macaca fascicularis (Crab-eating macaque) (Cynomolgus monkey): SUCLA2 (Q4R517)
- Mesocricetus auratus (Golden hamster): Sucla2 (P86226)
- Mesorhizobium japonicum (strain LMG 29417 / CECT 9101 / MAFF 303099) (Mesorhizobium loti (strain MAFF 303099)): mtkA (Q98KT9)
- Methylorubrum extorquens (strain ATCC 14718 / DSM 1338 / JCM 2805 / NCIMB 9133 / AM1) (Methylobacterium extorquens): mtkA (P53594), mtkB (P53595)
- Mus musculus (Mouse): Suclg1 (Q9WUM5), Sucla2 (Q9Z2I9)
- Rattus norvegicus (Rat): Suclg1 (P13086)
- Sus scrofa (Pig): SUCLG1 (O19069), SUCLA2 (O97580)
